Reaction: NADH (MNXM10) + acetyl-CoA (MNXM1104266) + FADH2 (MNXM1105762) + diphosphate (MNXM11) + AMP (MNXM728294) + salicylate (MNXM730078) = 3-(2-hydroxyphenyl)propanoate (MNXM1133) + FAD (MNXM1364149) + ATP (MNXM3) + CoA (MNXM727276) + NAD(+) (MNXM8)
Not balanced or not checked.

The same reaction in each source database:
- KEGG: 3-(2-Hydroxyphenyl)propanoate + ATP + CoA + FAD + NAD+ <=> Salicylate + AMP + Diphosphate + FADH2 + Acetyl-CoA + NADH + H+
- ModelSEED: ATP + NAD + CoA + FAD + Melilotate = NADH + PPi + AMP + Acetyl-CoA + H+ + SALC + FADH2

Names: R05537

Source identifiers: KEGG R05537, ModelSEED rxn06930
MetaNetX MNXR192184
